B 4162
Mus musculus, Comparative Toxicogenomics Database, MeSH C053748

Interactions in context:
- B 4162 inhibits the reaction [pyranoprofen inhibits the reaction [KNG1 protein affects the transport of and affects the localization of Calcium]] (PMID 16473424)

Effects on cell and tissue processes:
- B 4162 inhibits the reaction [pyranoprofen inhibits the reaction [KNG1 protein affects calcium-mediated signaling]], in Ganglia, Spinal, Cells, Cultured (PMID 16473424)
